7,8-dihydroneopterin triphosphate biosynthesis in Campylobacter jejuni subsp. jejuni serotype O:2 (strain ATCC 700819 / NCTC 11168)

Class: Cofactor biosynthesis

Sub-pathway: 7,8-dihydroneopterin triphosphate from GTP
Step 1 of 1: GTP cyclohydrolase 1, gene folE (Cj0194), UniProt P51594, EC 3.5.4.16
  GTP + H2O = 7,8-dihydroneopterin 3'-triphosphate + formate + H(+) [RHEA:17473]
